Pathway figure: NFKB signaling consists of two main branches: canonical and non-canonical
Paper: The NF-κB Pathway and Cancer Stem Cells. Amanda L. Rinkenbaugh, et al. Cells. 2016 Jun;5(2):16. PMC4931665, Figure 1
Text mining of the figure suggests these Homo sapiens genes: TNF, KRAS, CD40, LTBR, RELB, CD44, MMP9, CXCL12

Caption: NF-κB signaling consists of two main branches: canonical and non-canonical. On the left, canonical NF-κB is driven by the IKK complex containing IKKα, β, and γ subunits. Phosphorylation of IκBα leads to its degradation, allowing the p65-p50 dimer to accumulate in the nucleus and regulate transcription of target genes. On the right, non-canonical NF-κB is driven by IKKα homodimers, leading to p100 processing. Here the dimer consists of the RelB and p52 subunits. Canonical and non-canonical NF-κB subunits regulate expression of distinct and overlapping sets of target genes [].
